Organism: Homo sapiens
Source: OmniPath curated transcription factor targets

Targets, with the resources that list them (1):
- YAP1 (Yes1 associated transcriptional regulator): KEGG

Transcription factor: LAD1 (ladinin 1)
